Multidrug resistance protein mdtK (Multidrug resistance protein MdtK, mdtK, UniProt P37340)

Organism: Escherichia coli K-12

Transport:
Deoxycholic acid: Periplasmic Space => Cytosol; transporter in Inner Membrane

Function:
Multidrug efflux pump that functions probably as a Na+/drug antiporter. Confers resistance to many drugs such as fluoroquinolones (norfloxacin, ciprofloxacin, enoxacin), tetraphenylphosphonium ion (TPP), deoxycholate, doxorubicin, trimethoprim, chloramphenicol, fosfomycin, acriflavine, ethidium bromide and benzalkonium.